Reaction: C30 botryococcene:NADP+ oxidoreductase
KEGG reaction R10194

[Equation]
C30 Botryococcene + NADP+ + Diphosphate <=> Presqualene diphosphate + NADPH + H+

[Compounds]
* NADPH (C00005, C21H30N7O17P3)
* NADP+ (C00006, C21H29N7O17P3)
* Diphosphate (C00013, H4P2O7)
* H+ (C00080, H)
* Presqualene diphosphate (C03428, C30H52O7P2)
* C30 Botryococcene (C20432, C30H50)

[Substrate-product pairs]
* NADPH / NADP+ (RC00001)
* Presqualene diphosphate / C30 Botryococcene (RC03077)

[Enzymes]
* botryococcene synthase (EC 1.3.1.97)

[Cross-references]
* RHEA: 34574
